MNXR132176: reaction in the MetaNetX namespace

Reaction: Enzyme-ligand complex (MNXM162296) = Glycine oxidase (MNXM162839) + glycolate (MNXM222)
Not balanced or not checked.
Compounds:
- Enzyme-ligand complex (MNXM162296; sabiorkM:29030)
- Glycine oxidase (MNXM162839; sabiorkM:29062)
- glycolate (MNXM222; chebi:29805), C2H3O3, charge -1, SMILES O=C([O-])CO

The same reaction in each source database:
- SABIO-RK 13617: Glycolate + Glycine oxidase = Enzyme-ligand complex
